HOXD9: pathway-derived functional interactions
Reactome functional interaction network. Organism: Homo sapiens.

- HOXD9 acts on [expression control] CDH1.
- HOXD9 is acted on by [expression control] CTBP2, SUZ12, TCF12.